SynGO synapse annotation of Nptx1
Organism: Rattus norvegicus
Type: Gene Ontology causal activity model
Rationale: NP1 is a protein that is know to bind and cluster AMPARs. This paper shows release of NP1 from the presynapses of retinal neurons by the glial factor Glypican 4, which in turn results in clustering of AMPARs. I have annotated to the site of action of NP1 (synaptic cleft) rather than the localization of storage (presynapse). The synaptic cleft is not shown directly but derived from the co-localization with AMPARs and the signal peptide of the NP1 protein. Literal; "Treating RGCs with astrocyte conditioned media (ACM) or purified soluble Gpc4 for 6 days increased the amount of NP1 accumulated on the surface of neuronal processes by 1.54-fold ± 0.16-fold and 1.84-fold ± 0.22-fold for ACM and Gpc4, respectively (Figures 1C and 1D). The same results were obtained using two different antibodies against NP1 (Figures S1C-S1F)." Literal: "These data demonstrate that soluble Gpc4 regulates synaptic recruitment of GluA1 and synaptogenesis by increasing the release of NP1, which binds GluA1 AMPARs to induce synapse formation.". Experimental description: Cell culture: "Briefly, retinas from P5-P7 rat pups of both sexes were removed and placed in DPBS (HyClone Cat. SH30264)."

Annotated activities:
1. activity of Nptx1 [RNAi, cell-based assay, confocal microscopy, pharmacological assay: PMID 29024665]
   part of: neurotransmitter receptor localization to postsynaptic specialization membrane (occurs in glutamatergic synapse (part of retina)) [PMID 29024665]

Gene products: Nptx1